Function of the oral and intestinal microbiota in neurodegenerative disease neuroinflammation
Role of Microbial Toxins in Neurodegenerative Diseases: Insights and Future Perspectives. Alka Ashok Singh, et al. Biomolecules. 2026 Jun;16(6). PMC13297615, F2

Function of the oral and intestinal microbiota in neurodegenerative disease neuroinflammation. Increased gut-blood barrier permeability allows microbial products like LPS, short-chain fatty acids, H2S, bacterial fragments, and amyloid-like proteins (like curli) to enter the systemic circulation and cross the blood-brain barrier into the central nervous system. Solid arrows indicate the translocation pathways of these metabolites across compromised barriers; dashed lines highlight the magnified anatomical regions. Color-coded icons represent pathogenic proteins, inflammatory mediators, and short-chain fatty acids as defined in the key. Reprinted from [68], Copyright © 2020 by the authors. Licensee MDPI, Basel, Switzerland
